A drug

Properties:
- Formula: C1464H2419N457O519S8
- Exact mass: 34962.4708
- Mol weight: 34983.1422
- Type: Peptide
- Sequence: MRGSHHHHHH GMASMTGGQQ MGRDLYDDDD KDPMAQVINT NSLSLLTQNN LNKSQSSLSS AIERLSSGLR INSAKDDAAG QAIANRFTSN IKGLTQASRN ANDGISIAQT TEGALNEINN NLQRVRELSV QATNGTNSDS DLKSIQDEIQ QRLEEIDRVS NQTQFNGVKV LSQDNQMKIQ VGANDGETIT IDLQKIDVKS LGLDGFNVNS PGISGGGGGI LDSMGTLINE DAAAAKKSTA NPLASIDSAL SKVDAVRSSL GAIQNRFDSA ITNLGNTVTN LNSARSRIED ADYATEVSNM SKAQILQQAG TSVLAQANQV PQNVLSLLR

Efficacy:
- Antineoplastic, Toll-like receptor agonist

Targets:
- TLR5

The drug described above: Entolimod (USAN)
KEGG drug D10368

Classification:
- Target-based classification of drugs > Cytokines and receptors > Pattern recognition receptors > Toll-like receptors > TLR5

Comment:
- Countermeasure for total body irradiation, cancer therapeutic

Cross-references:
- CAS: 951628-22-1
- PubChem: 172232461
